# UDP-D-xylose:flavonol-3-O-glycoside D-xylosyltransferase
KEGG reaction R03268

[Equation]
UDP-D-xylose + Flavonol 3-O-D-glycoside <=> UDP + Flavonol 3-O-D-xylosylglycoside

[Compounds]
  UDP (C00015, C9H14N2O12P2)
  UDP-D-xylose (C00190, C14H22N2O16P2)
  Flavonol 3-O-D-xylosylglycoside (C04069, C26H28O12)
  Flavonol 3-O-D-glycoside (C15555, C21H20O8)

[Substrate-product pairs]
  UDP / UDP-D-xylose (RC00005)
  Flavonol 3-O-D-xylosylglycoside / Flavonol 3-O-D-glycoside (RC00049)

[Enzymes]
  flavonol-3-O-glycoside xylosyltransferase (EC 2.4.2.35)

[Cross-references]
  RHEA: 19704
